Relations of Homo sapiens KRT18P13 in Comparative Toxicogenomics Database, through Pathway Commons

KRT18P13 is affected by temozolomide [PMID 31758290].